Reaction: (S)-malate (MNXM1107192) + menaquinone-7 (MNXM12236) = menaquinol-7 (MNXM12233) + oxaloacetate (MNXM46)
Mass and charge balanced.
Compounds:
- (S)-malate (MNXM1107192; chebi:15589), C4H4O5, charge -2, SMILES O=C([O-])C[C@H](O)C(=O)[O-]
- menaquinone-7 (MNXM12236; chebi:44245), C46H64O2, charge 0, SMILES CC(C)=CCC/C(C)=C/CC/C(C)=C/CC/C(C)=C/CC/C(C)=C/CC/C(C)=C/CC/C(C)=C/CC1=C(C)C(=O)C2=CC=CC=C2C1=O
- menaquinol-7 (MNXM12233; chebi:64834), C46H66O2, charge 0, SMILES CC(C)=CCC/C(C)=C/CC/C(C)=C/CC/C(C)=C/CC/C(C)=C/CC/C(C)=C/CC/C(C)=C/CC1=C(C)C(O)=C2C=CC=CC2=C1O
- oxaloacetate (MNXM46; chebi:16452), C4H2O5, charge -2, SMILES O=C([O-])CC(=O)C(=O)[O-]

The same reaction in each source database:
- BiGG: Oxaloacetate + Menaquinol 7 C46H66O2 = L-Malate + Menaquinone 7 C46H64O2

Names: Malate dehydrogenase (menaquinone 7 as acceptor)

Source identifiers: BiGG MDH3_1
MetaNetX MNXR159576
